Pathway: N-acetylneuraminate degradation
Organism: Lactobacillus delbrueckii subsp. bulgaricus (strain ATCC 11842 / DSM 20081 / BCRC 10696 / JCM 1002 / NBRC 13953 / NCIMB 11778 / NCTC 12712 / WDCM 00102 / Lb 14)

Class: Amino-sugar metabolism

Sub-pathway: D-fructose 6-phosphate from N-acetylneuraminate
Step 5 of 5: Glucosamine-6-phosphate deaminase, gene nagB (Ldb2190), UniProt Q1G817, EC 3.5.99.6
  alpha-D-glucosamine 6-phosphate + H2O = beta-D-fructose 6-phosphate + NH4(+) [RHEA:12172]
  Function: Catalyzes the reversible isomerization-deamination of glucosamine 6-phosphate (GlcN6P) to form fructose 6-phosphate (Fru6P) and ammonium ion.
  Evidence for the pathway: by sequence model
